OR2W1: innate immunity interactions
Curated in InnateDB. Organism: Homo sapiens.

- APP physically associates with OR2W1 (physical association). protein array, PMID 21832049